Pathway figure: Protein folding, trafficking and quality control in the periplasm of E
Paper: The Extracytoplasmic Protein Quality Control System in Pathogenic Campylobacterota: Its Role in Bacterial Virulence and Maintaining Cellular Envelope Proteostasis. Renata Godlewska, et al. Int J Mol Sci. 2025 Sep;26(17). PMC12428200, F1

Caption: Protein folding, trafficking and quality control in the periplasm of E. coli. Most extracytoplasmic proteins (lipoproteins, outer membrane proteins (OMPs), soluble periplasmic proteins, and some secreted proteins) are translocated across the IM via the SEC pathway. PpiD protein facilitates this process at the periplasmic site and probably initiates the folding of some substrates. Lipoprotein sorting is mediated by the LolABCDE system, where ATP hydrolysis drives the extraction of lipoproteins from the IM by LolCDE, followed by LolA-dependent periplasmic transit and insertion into the outer membrane via LolB. The precursors of OMPs transit the periplasm in complex with periplasmic chaperones/folding factors, such as SurA, Skp, or FkpA, which deliver them to the BAM complex for IM insertion. SurA and FkpA act mainly as holdases, but they also exhibit PPIase activity, which may facilitate the folding process. DegP plays a dual role: it may act as a holdase, but it mainly functions as a protease to degrade irreversibly damaged proteins. Proteases BebA and YcaL degrade stalled OMPs in the BAM complex. Skp supports this process by binding to stalled OMPs and delivering them to DegP. DegQ degrades damaged proteins, mainly at low pH values. Spy acts as a holdase and foldase to stabilize periplasmic proteins and facilitate their proper folding
